One subsystem of Feist2007_EcMetabol_flux1 (BioModels MODEL3023609334), a genome-scale metabolic model of Escherichia coli: 38 reactions and 28 genes.

1. D alanine D alanine dipeptidase, EC 3.4.17.14
   D Alanyl D alanine + H2O -> 2 D Alanine  (cytosol)
   Genes: ddpX [b1488]

2. murein D D endopeptidase murein3px4p periplasm
   H2O + two disacharide linked murein units tripeptide crosslinked tetrapeptide A2pm D ala middle of chain -> two linked disacharide tetrapeptide and tripeptide murein units uncrosslinked middle of chain  (periplasm)
   Genes: dacB [b3182] or mepA [b2328] or pbpG [b2134]

3. murein lytic transglycosylase murein4p3p periplasm
   two linked disacharide tetrapeptide and tripeptide murein units uncrosslinked middle of chain -> N Acetyl D glucosamine anhydrous N Acetylmuramyl tripeptide + N Acetyl D glucosamine anhydrous N Acetylmuramyl tetrapeptide  (periplasm)
   Genes: slt [b4392] or mltA [b2813] or mltB [b2701] or emtA [b1193] or mltC [b2963]

4. N Acetyl D glucosamine anhydrous N Acetylmuramyl tripeptide amidase periplasm
   N Acetyl D glucosamine anhydrous N Acetylmuramyl tripeptide + H2O -> L alanine D glutamate meso 2 6 diaminoheptanedioate + N Acetyl D glucosamine anhydrous N Acetylmuramic acid  (periplasm)
   Genes: amiB [b4169] or amiA [b2435] or amiC [b2817]

5. tripeptide LalaDgluMdap transport via ABC system periplasm
   ATP [cytosol] + H2O [cytosol] + L alanine D glutamate meso 2 6 diaminoheptanedioate [periplasm] -> L alanine D glutamate meso 2 6 diaminoheptanedioate [cytosol] + ADP [cytosol] + H [cytosol] + Phosphate [cytosol]
   Genes: mppA [b1329] and oppB [b1244] and oppC [b1245] and oppD [b1246] and oppF [b1247]

6. L alanyl gamma D glutamyl meso diaminopimelate hydrolase
   L alanine D glutamate meso 2 6 diaminoheptanedioate + H2O -> meso 2 6 Diaminoheptanedioate + L alanine D glutamate  (cytosol)
   Genes: mpaA [b1326]

7. L alanyl gamma glutamate epimerase, EC 5.1.1.20
   L alanine D glutamate <-> L alanine L glutamate  (cytosol)
   Genes: ycjG [b1325]

8. L alanyl gamma L glutamate peptidase, EC 3.4.13.18
   L alanine L glutamate + H2O -> L Alanine + L Glutamate  (cytosol)
   Genes: pepD [b0237]

9. UDP N acetylmuramateL alanyl gamma D glutamyl meso diaminopimelate ligase
   L alanine D glutamate meso 2 6 diaminoheptanedioate + ATP + UDP N acetylmuramate -> ADP + H + Phosphate + UDP N acetylmuramoyl L alanyl D gamma glutamyl meso 2 6 diaminopimelate  (cytosol)
   Genes: mpl [b4233]

10. GlcNAc anhMurNAc transport in via proton symport periplasm
   N Acetyl D glucosamine anhydrous N Acetylmuramic acid [periplasm] + H [periplasm] -> N Acetyl D glucosamine anhydrous N Acetylmuramic acid [cytosol] + H [cytosol]
   Genes: ampG [b0433]

11. N Acetyl D glucosamine anhydrous N Acetylmuramyl beta 1 4 N acetylglucosaminidase
   N Acetyl D glucosamine anhydrous N Acetylmuramic acid + H2O -> N Acetyl D glucosamine + 1 6 anhydrous N Acetylmuramate  (cytosol)
   Genes: nagZ [b1107]

12. N acetylglucosamine kinase, EC 2.7.1.59
   N Acetyl D glucosamine + ATP -> N Acetyl D glucosamine 6 phosphate + ADP + H  (cytosol)
   Genes: nagK [b1119]

13. 1 6 anhydrous N Acetylmuramate kinase
   1 6 anhydrous N Acetylmuramate + ATP + H2O -> N acetylmuramate 6 phosphate + ADP + H  (cytosol)
   Genes: anmK [b1640]

14. GlcNAc anhMurNAc tripeptide transport in via proton symport periplasm
   N Acetyl D glucosamine anhydrous N Acetylmuramyl tripeptide [periplasm] + H [periplasm] -> N Acetyl D glucosamine anhydrous N Acetylmuramyl tripeptide [cytosol] + H [cytosol]
   Genes: ampG [b0433]

15. N Acetyl D glucosamine anhydrous N Acetylmuramyl tripeptide amidase
   N Acetyl D glucosamine anhydrous N Acetylmuramyl tripeptide + H2O -> L alanine D glutamate meso 2 6 diaminoheptanedioate + N Acetyl D glucosamine anhydrous N Acetylmuramic acid  (cytosol)
   Genes: ampD [b0110]

16. N Acetyl D glucosamine anhydrous N Acetylmuramyl tripeptide beta 1 4 N acetylglucosaminidase
   N Acetyl D glucosamine anhydrous N Acetylmuramyl tripeptide + H2O -> N Acetyl D glucosamine + 1 6 anhydrous N Acetylmuramyl tripeptide  (cytosol)
   Genes: nagZ [b1107]

17. anhydrous N Acetylmuramyl tripeptide amidase
   1 6 anhydrous N Acetylmuramyl tripeptide + H2O -> L alanine D glutamate meso 2 6 diaminoheptanedioate + 1 6 anhydrous N Acetylmuramate  (cytosol)
   Genes: ampD [b0110]

18. N Acetyl D glucosamine anhydrous N Acetylmuramyl tetrapeptide amidase periplasm
   N Acetyl D glucosamine anhydrous N Acetylmuramyl tetrapeptide + H2O -> L alanine D glutamate meso 2 6 diaminoheptanedioate D alanine + N Acetyl D glucosamine anhydrous N Acetylmuramic acid  (periplasm)
   Genes: amiC [b2817] or amiB [b4169] or amiA [b2435]

19. tetrapeptide L D carboxypeptidase periplasm
   L alanine D glutamate meso 2 6 diaminoheptanedioate D alanine + H2O -> L alanine D glutamate meso 2 6 diaminoheptanedioate + D Alanine  (periplasm)

20. tetrapeptide LalaDgluMdapDala transport via ABC system periplasm
   ATP [cytosol] + H2O [cytosol] + L alanine D glutamate meso 2 6 diaminoheptanedioate D alanine [periplasm] -> L alanine D glutamate meso 2 6 diaminoheptanedioate D alanine [cytosol] + ADP [cytosol] + H [cytosol] + Phosphate [cytosol]
   Genes: oppA [b1243] and oppB [b1244] and oppC [b1245] and oppD [b1246] and oppF [b1247]

21. tetrapeptide L D carboxypeptidase
   L alanine D glutamate meso 2 6 diaminoheptanedioate D alanine + H2O -> L alanine D glutamate meso 2 6 diaminoheptanedioate + D Alanine  (cytosol)
   Genes: ldcA [b1192]

22. UDP N acetylmuramateL alanyl gamma D glutamyl meso diaminopimelate D alanine ligase
   L alanine D glutamate meso 2 6 diaminoheptanedioate D alanine + ATP + UDP N acetylmuramate -> ADP + H + Phosphate + UDP N acetylmuramoyl L alanyl D gamma glutamyl meso 2 6 diaminopimelate D alanine  (cytosol)
   Genes: mpl [b4233]

23. UDP N acetylmuramoyl L alanyl D gamma glutamyl meso 2 6 diaminopimelate D alanine L D carboxypeptidase
   H2O + UDP N acetylmuramoyl L alanyl D gamma glutamyl meso 2 6 diaminopimelate D alanine -> D Alanine + UDP N acetylmuramoyl L alanyl D gamma glutamyl meso 2 6 diaminopimelate  (cytosol)
   Genes: ldcA [b1192]

24. N Acetyl D glucosamine anhydrous N Acetylmuramyl tetrapeptide L D carboxypeptidase periplasmic
   N Acetyl D glucosamine anhydrous N Acetylmuramyl tetrapeptide + H2O -> D Alanine + N Acetyl D glucosamine anhydrous N Acetylmuramyl tripeptide  (periplasm)

25. GlcNAc anhMurNAc tetrapeptide transport in via proton symport periplasm
   N Acetyl D glucosamine anhydrous N Acetylmuramyl tetrapeptide [periplasm] + H [periplasm] -> N Acetyl D glucosamine anhydrous N Acetylmuramyl tetrapeptide [cytosol] + H [cytosol]
   Genes: ampG [b0433]

26. N Acetyl D glucosamine anhydrous N Acetylmuramyl tetrapeptide amidase
   N Acetyl D glucosamine anhydrous N Acetylmuramyl tetrapeptide + H2O -> L alanine D glutamate meso 2 6 diaminoheptanedioate D alanine + N Acetyl D glucosamine anhydrous N Acetylmuramic acid  (cytosol)
   Genes: ampD [b0110]

27. N Acetyl D glucosamine anhydrous N Acetylmuramyl tetrapeptide L D carboxypeptidase
   N Acetyl D glucosamine anhydrous N Acetylmuramyl tetrapeptide + H2O -> D Alanine + N Acetyl D glucosamine anhydrous N Acetylmuramyl tripeptide  (cytosol)
   Genes: ldcA [b1192]

28. N Acetyl D glucosamine anhydrous N Acetylmuramyl tetrapeptide beta 1 4 N acetylglucosaminidase
   N Acetyl D glucosamine anhydrous N Acetylmuramyl tetrapeptide + H2O -> N Acetyl D glucosamine + 1 6 anhydrous N Acetylmuramyl tetrapeptide  (cytosol)
   Genes: nagZ [b1107]

29. anhydrous N Acetylmuramyl tetrapeptide amidase
   1 6 anhydrous N Acetylmuramyl tetrapeptide + H2O -> L alanine D glutamate meso 2 6 diaminoheptanedioate D alanine + 1 6 anhydrous N Acetylmuramate  (cytosol)
   Genes: ampD [b0110]

30. anhydrous N Acetylmuramyl tetrapeptide L D carboxypeptidase
   1 6 anhydrous N Acetylmuramyl tetrapeptide + H2O -> D Alanine + 1 6 anhydrous N Acetylmuramyl tripeptide  (cytosol)
   Genes: ldcA [b1192]

31. murein D D endopeptidase murein5px4p periplasm
   H2O + two disacharide linked murein units pentapeptide crosslinked tetrapeptide A2pm D ala middle of chain -> two linked disacharide pentapeptide and tetrapeptide murein units uncrosslinked middle of chain  (periplasm)
   Genes: dacB [b3182] or mepA [b2328] or pbpG [b2134]

32. murein D D endopeptidase murein4px4px4p periplasm
   H2O + three disacharide linked murein units tetrapeptide crosslinked tetrapeptide A2pm D ala tetrapeptide corsslinked tetrapeptide A2pm D ala middle of chain -> three disacharide linked murein units tetrapeptide crosslinked tetrapeptide A2pm D ala one uncrosslinked tetrapaptide middle of chain  (periplasm)
   Genes: dacB [b3182] or mepA [b2328] or pbpG [b2134]

33. murein lytic transglycosylase murein4px4p4p periplasm
   three disacharide linked murein units tetrapeptide crosslinked tetrapeptide A2pm D ala one uncrosslinked tetrapaptide middle of chain -> N Acetyl D glucosamine anhydrous N Acetylmuramyl tetrapeptide + two disacharide linked murein units tetrapeptide corsslinked tetrapeptide A2pm D ala middle of chain  (periplasm)
   Genes: slt [b4392] or mltA [b2813] or mltB [b2701] or emtA [b1193] or mltC [b2963]

34. murein D D endopeptidase murein4px4p periplasm
   H2O + two disacharide linked murein units tetrapeptide corsslinked tetrapeptide A2pm D ala middle of chain -> two linked disacharide tetrapeptide murein units uncrosslinked middle of chain  (periplasm)
   Genes: dacB [b3182] or mepA [b2328] or pbpG [b2134]

35. murein lytic transglycosylase murein4p4p periplasm
   two linked disacharide tetrapeptide murein units uncrosslinked middle of chain -> 2 N Acetyl D glucosamine anhydrous N Acetylmuramyl tetrapeptide  (periplasm)
   Genes: slt [b4392] or mltA [b2813] or mltB [b2701] or emtA [b1193] or mltC [b2963]

36. murein L D endopeptidase murein3px3p periplasm
   H2O + two disacharide linked murein units tripeptide crosslinked tripeptide A2pm A2pm middle of chain -> two linked disacharide tripeptide murein units uncrosslinked middle of chain  (periplasm)

37. murein lytic transglycosylase murein3p3p periplasm
   two linked disacharide tripeptide murein units uncrosslinked middle of chain -> 2 N Acetyl D glucosamine anhydrous N Acetylmuramyl tripeptide  (periplasm)
   Genes: slt [b4392] or mltA [b2813] or mltB [b2701] or emtA [b1193] or mltC [b2963]

38. murein L D endopeptidase murein5px3p periplasm
   H2O + two disacharide linked murein units pentapeptide corsslinked tripeptide A2pm A2pm middle of chain -> two linked disacharide pentapeptide and tripeptide murein units uncrosslinked middle of chain  (periplasm)

Genes: mppA, oppB, oppC, oppD, oppF, ldcA, oppA, nagK, ampD, amiB, amiA, amiC, nagZ, ampG, ddpX, ycjG, anmK, mpaA, pepD, dacB, mepA, pbpG, slt, mltA, mltB, emtA, mltC, mpl

Subsystem: Murein Recycling